# HTCS_Rgu-1 regulon

Organism: Bacteroides stercoris ATCC 43183
Source: RegPrecise 3
Regulator type: Transcription factor
Regulation mode: activator
Size: 5 genes in 2 operons
Method: comparative genomics reconstruction; positions are relative to the first gene's start codon

Regulated operons:
Operon rhiN-rgaE
  Site: CAAAAAATGCAC-(9)-CAAAAAGTGCAC at -107 (score 9.8)
  rhiN (BACSTE_03304): Rhamnogalacturonyl hydrolase (EC 3.2.1.172)
  rgaE (BACSTE_03303): Rhamnogalacturonan acetylesterase (EC 3.1.1.86)
Operon pehX1-GH88-xylB
  Site: CAAAAAATACAC-(9)-CAATTTGTACAC at -205 (score 8.4)
  pehX1 (BACSTE_03276): Polygalacturonase (EC 3.2.1.15 )
  GH88 (BACSTE_03277): Glycosyl hydrolase, family 88
  xylB (BACSTE_03278): xylosidase/arabinosidase

Biological process: Rhamnogalacturonides utilization
Effector: Rhamogalacturonate oligosaccharides; Galacturonate oligosaccharides
Regulator family: [Other]
Regulator locus tag: BACSTE_03294, BACSTE_03296
Regulog: HTCS_Rgu-1 - Bacteroidaceae
